hypotaurine degradation

Organisms with evidence: Paracoccus denitrificans PD1222, Corynebacterium glutamicum ATCC 13032, Homo sapiens, Antirrhinum majus
Source: MetaCyc

Steps:
1. pyruvate + hypotaurine <=> L-alanine + 2-sulfinoacetaldehyde (EC 2.6.1.77; RXN-14907)
   enzyme: hypotaurine—pyruvate aminotransferase [Paracoccus denitrificans], encoded by tpa (Pden_4273)
2. 2-sulfinoacetaldehyde + H2O => sulfite + acetaldehyde + H+ (EC 3.13.1.-; RXN-14908; spontaneous)
3. acetaldehyde + H2O + NAD+ => acetate + NADH + 2 H+ (EC 1.2.1.3; RXN66-3)
   enzyme: acetaldehyde dehydrogenase (NAD+) [Paracoccus denitrificans], encoded by adh (Pden_2366)
   enzyme: acetaldehyde dehydrogenase, gene not recorded (protein benzaldehyde dehydrogenase)
   enzyme: acetaldehyde dehydrogenase [Corynebacterium glutamicum], encoded by ald (Q8NLZ0)
   enzyme: acetaldehyde dehydrogenase [Homo sapiens], encoded by ALDH2 (P05091)
   enzyme: acetaldehyde dehydrogenase [Homo sapiens], encoded by ALDH3A2 (P51648); located in peroxisomal membrane, endoplasmic reticulum
   enzyme: acetaldehyde dehydrogenase [Antirrhinum majus], encoded by BALDH

Genes (6): tpa, adh, ald, ALDH2, ALDH3A2, BALDH

Identifier: PWY-7387
Pathway class: Nitrogen Compound Metabolism; Sulfur Compound Metabolism
Expected taxonomic range: Bacteria
